EC 2.7.1.103: viomycin kinase (BRENDA)
Reaction: ATP + viomycin = ADP + O-phosphoviomycin
Class: Transferases > Transferring phosphorus-containing groups > Phosphotransferases with an alcohol group as acceptor
Synonyms: capreomycin phosphotransferase, viomycin phosphotransferase

Protein:
- Streptomyces lividans [Paradiso 1987]
- NCIB 8852; Streptomyces vinaceus [Skinner 1980]
- NCIB 9801; Saccharothrix mutabilis subsp. capreolus [Skinner 1980]
- standard reference actinomycete, sensitive to viomycin and capreomycin; no activity in Streptomyces coelicolor, no activity in Streptomyces coelicolor A [Skinner 1980]

Natural substrates and products:
- ATP + viomycin -> ADP + O-phosphoviomycin; Streptomyces lividans [Paradiso 1987]
- ATP + viomycin -> ADP + O-phosphoviomycin (antibiotic-inactivating enzymes, involved in self-defence mechanism); Saccharothrix mutabilis subsp. capreolus, Streptomyces vinaceus [Skinner 1980]

Substrates and products:
- a serine residue acts as phosphate-acceptor; Saccharothrix mutabilis subsp. capreolus, Streptomyces vinaceus [Skinner 1980]
- capreomycin IIB is no substrate; Streptomyces vinaceus [Skinner 1980]
- ATP + capreomycin IA -> ADP + O-phosphocapreomycin IA (capreomycin I B poor substrate); Saccharothrix mutabilis subsp. capreolus, Streptomyces vinaceus [Skinner 1980]
- ATP + capreomycin IIA -> ADP + O-phosphocapreomycin IIA; Saccharothrix mutabilis subsp. capreolus, Streptomyces vinaceus [Skinner 1980]
- ATP + viomycin -> ADP + O-phosphoviomycin; Saccharothrix mutabilis subsp. capreolus, Streptomyces vinaceus [Skinner 1980]

Localisation:
- ribosome (postribosomal supernatant (S100-fraction), intracellular or cytoplasmic membrane associated); Saccharothrix mutabilis subsp. capreolus, Streptomyces vinaceus [Skinner 1980]

Cloning:
- shotgun cloning, resistance to viomycin is cloned into Streptomyces lividans, recombinant clones are cross resistant to capreomycin IA, but not to capreomycin IB; Streptomyces vinaceus [Skinner 1980]
- vph gene of plasmid pVE138 is expressed and confers resistance to viomycin in Streptomyces spp. and Salmonella typhimurium MJ1; Streptomyces lividans [Paradiso 1987]

Application:
- medicine (antibiotic-inactivating enzyme); Saccharothrix mutabilis subsp. capreolus, Streptomyces vinaceus [Skinner 1980]

References:
[Skinner 1980] Skinner, R.H.; Cundliffe, E. Resistance to the antibiotics viomycin and capreomycin in the Streptomyces species which produce them (1980), J. Gen. Microbiol., 120, 95-104.
[Paradiso 1987] Paradiso, M.J.; Roberts, G.; Streicher, S.L.; Goldberg, R.B. Characterization of suppressible mutations in the viomycin phosphotransferase gene of the Streptomyces enteric plasmid pVE138 (1987), J. Bacteriol., 169, 1325-1327.